RREB1: pathway-derived functional interactions
Reactome functional interaction network. Organism: Homo sapiens.

RREB1 is acted on by [expression control] MAFK, ZBTB7A.